Class: protein

Ligands:
MRT-6160 (binding; human; Molecular glue degrader)
NGT-201-12 (binding; human; Molecular glue degrader; PMID 40661494)

Target: vav guanine nucleotide exchange factor 1
Family: Rho GEFs
Genes: human VAV1; mouse Vav1; rat Vav1